pectin degradation II

Source: MetaCyc pathway diagram

Processes:
1. a methyl-esterified homogalacturonan + H2O => a homogalacturonan + MeOH + H+
   catalysed by: PemA
2. a homogalacturonan + H2O => a homogalacturonan + D-galactopyranuronate
   catalysed by: PelB
3. D-galactopyranuronate => aldehydo-D-galacturonate
4. aldehydo-D-galacturonate <=> D-tagaturonate
   catalysed by: UxaC (inhibited by cys, o-phenanthroline, EDTA, p-chloromercuribenzoate, NaCN, 2-mercaptoethanol, Cu2+, Zn2+); UxaC
5. D-tagaturonate => D-fructuronate
   catalysed by: UxaE

Identifier: PWY-7248
